Organism: Arabidopsis thaliana
Source: AraCyc PMN 17

Reaction steps:
1. glycerone phosphate + NAD(P)H + H+ => sn-glycerol 3-phosphate + NAD(P)+ (EC 1.1.1.94)
   enzyme: glycerol-3-phosphate dehydrogenase (NAD(P)+), encoded by GPDHp (AT5G40610); located in chloroplast. Note: GPDHp is one of the plastidic glycerol-3-phosphate dehydrogenases found in Arabidopsis thaliana. Its enzyme activity was confirmed through complementation of the gpsA mutant from E.coli and from in vitro enzymatic analyses. The N-terminal 55 amino acids of this protein were sufficient to direct a GFP fusion protein to the chloroplasts in mesophyll protoplasts.
2. an acyl-CoA + sn-glycerol 3-phosphate => a 1-acyl-sn-glycerol 3-phosphate + coenzyme A (EC 2.3.1.15)
   enzyme: glycerol-3-phosphate 1-O-acyltransferase, encoded by AT5G60620, AT4G01950, AT3G11325
   enzyme: glycerol-3-phosphate O-acyltransferase, encoded by GPAT8 (AT4G00400); evidence: PMID 12897259. Note: Glycerol-3-phosphate acyltransferase (GPAT) catalyzes the acylation reaction at the sn-1 position of glycerol 3-phosphate. The plant cell contains three types of GPAT, which are located in the chloroplasts, mitochondria and cytoplasm. The enzyme in chloroplasts is soluble and uses acyl-(acyl-carrier protein) as the acyl donor, whereas the enzymes in the mitochondria and the cytoplasm are bound to membranes and use acyl-CoA as the acyl donor [PMID 7678766, 9370311]. Eight GPAT genes have been identified in Arabidopsis [PMID 12897259]. GPAT1 was shown to encode a mitochondrial enzyme [PMID 12897259]. GPAT4, GPAT5 and GPAT8 were shown to be essential for cutin biosynthesis [PMID 17259262, 17991776]. GPAT2, GPAT3, GPAT6 and GPAT7 have not been characterized yet. Double knockouts gpat4/gpat8 were strongly reduced in cutin and were less resistant to desiccation and to infection by fungus. They also showed striking defects in stomata structure. Overexpression of GPAT4 or GPAT8 in Arabidopsis increased the content of C16 and C18 cutin monomers in leaves and stems by 80%.
   enzyme: glycerol-3-phosphate O-acyltransferase, encoded by GPAT6 (AT2G38110), AT5G06090, AT3G11430, GPAT4 (AT1G01610)
   enzyme: Glycerol-3-phosphate acyltransferase, chloroplastic, encoded by ATS1 (AT1G32200); located in chloroplast stroma
   enzyme: glycerol-3-phosphate O-acyltransferase, encoded by GPAT1 (AT1G06520); located in mitochondrion, endoplasmic reticulum membrane; evidence: PMID 12897259, 15806101. Note: GPAT1 encodes a membrane-associated mitochondrial localized protein with glycerol-3-phosphate acyltransferase activity, based on genetic complementation of a yeast mutant [PMID 12897259]. The transcript is expressed in flower buds, siliques, leaves, and roots based on Northern blots [PMID 12897259] and it has been associated with several tissues via microarray expression analysis, as well [PMID 15806101]. Homozygous mutant gpat1 plants are male sterile due to aberrant tapetal degradation and pollen development. These mutants also have abnormal glycerolipid levels [PMID 12897259]. Substrate specificity assays in yeast extracts demonstrated that GPAT1 seems to be quite specific for sn-glycerol 3-phosphate (G-3-P) because the levels of G-3-P acylation do not show any reduction when dihydroxyacetone phosphate, lysophosphatidic acid, or sterols are added to the reaction mixture. In contrast the enzyme appears to accept several different saturated and unsaturated acyl:CoA donors. In the absence of 5 mM EDTA in the reaction mixture, the highest levels of sn-glycerol 3-phosphate acylation occured in the presence of C16:1-CoA and C18:1-CoA. However, in the presence of 5 mM EDTA, the acyl-donor preference shifted and C18:0-CoA was the best substrate [PMID 12897259].
3. an acyl-CoA + a 1-acyl-sn-glycerol 3-phosphate => a 1,2-diacyl-sn-glycerol 3-phosphate + coenzyme A (EC 2.3.1.51)
   enzyme: 1-acylglycerol-3-phosphate O-acyltransferase, encoded by AT1G75020, AT3G47170, AT1G64670, AT4G24160, AT5G23110, AT1G80950, ATS2 (AT4G30580), AT3G18850, AT1G51260, AT3G57650
4. CTP + a 1,2-diacyl-sn-glycerol 3-phosphate + H+ => a CDP-diacylglycerol + pyrophosphate (EC 2.7.7.41)
   enzyme: NAD(P)H-quinone oxidoreductase subunit 5, chloroplastic, encoded by ATCG01010
   enzyme: phosphatidate cytidylyltransferase, encoded by AT3G47630, CDS2 (AT4G22340), CDS3 (AT4G26770)
   enzyme: phosphatidate cytidylyltransferase, encoded by CDS4 (AT2G45150), CDS5 (AT3G60620); located in plastid membrane, plastid
   enzyme: CDP-diacylglycerol synthase, encoded by CDS1 (AT1G62430); evidence: PMID 9085581. Note: A cDNA was cloned for the Arabidopsis CDP-diacylglycerol synthase (CDS). The CDS protein sequence does not contain any organelle targeting signal. The enzyme activity encoded by this clone was demonstrated by herterologous expression in E. coli. No further enzyme property information is available.
5. a CDP-diacylglycerol + sn-glycerol 3-phosphate => CMP + 1-(3-sn-phosphatidyl)-sn-glycerol 3-phosphate + H+ (EC 2.7.8.5)
   enzyme: phosphatidylglycerolphosphate synthase, encoded by pgps2 (AT3G55030); activated by Triton X-100; inhibited by Ca2+; evidence: PMID 12609031, 11741606. Note: In plant cells, phosphatidylglycerolphosphate synthase (PGPS) is located in mitochondria, plastids, and ER. Two PGPS have been characterized from Arabidopsis, PGPS1 and PGPS2. PGPS1 is dual-targeted to mitochondria and plastids[PMID 12609031], whereas PGPS2 is mainly found in the microsome fraction. Nonetheless, the two isozymes have similar properties. Both have a pH optimum of 8.5, a requirement for divalent cation, and very similar Kms for substrates in the micromolar range. Triton X-100 stimulates enzyme activity for both isozymes. The two isozymes are more active with CDP-dipalmitoylglycerol than with CDP-dioleoylglycerol.
6. 1-(3-sn-phosphatidyl)-sn-glycerol 3-phosphate + H2O => an L-1-phosphatidyl-sn-glycerol + phosphate (EC 3.1.3.27)
   enzyme: phosphatidylglycerophosphatase, encoded by AT3G58830, AT5G56610, AT2G35680
7. an acyl-[acyl-carrier protein] + sn-glycerol 3-phosphate => a 1-acyl-sn-glycerol 3-phosphate + a soluble [acyl-carrier protein] (EC 2.3.1.15)
   no enzyme is linked to this step in the database
   follows step 1
8. a 1-acyl-sn-glycerol 3-phosphate + an acyl-[acyl-carrier protein] => a 1,2-diacyl-sn-glycerol 3-phosphate + a soluble [acyl-carrier protein] (EC 2.3.1.51)
   enzyme: lysophosphatidate acyltransferase, encoded by ATS2 (AT4G30580)
9. H+ + L-serine => ethanolamine + CO2 (EC 4.1.1)
   enzyme: serine decarboxylase, encoded by AT1G43710.1
10. ethanolamine + ATP => H+ + O-phosphoethanolamine + ADP (EC 2.7.1.82)
   enzyme: ethanolamine kinase, encoded by AT2G26830
11. H+ + O-phosphoethanolamine + CTP => CDP-ethanolamine + pyrophosphate (EC 2.7.7.14)
   enzyme: ethanolamine-phosphate cytidylyltransferase, encoded by AT2G38670
12. a 1,2-diacyl-sn-glycerol + CDP-ethanolamine => an L-1-phosphatidylethanolamine + CMP + H+ (EC 2.7.8.1)
   enzyme: ethanolaminephosphotransferase, encoded by ATAAPT2 (AT3G25585); inhibited by CMP, Ca2+
   enzyme: ethanolaminephosphotransferase, encoded by AT1G13560; inhibited by Ca2+, CMP
13. a CDP-diacylglycerol + L-serine => CMP + a 3-O-sn-phosphatidyl-L-serine + H+ (EC 2.7.8.8)
   enzyme: CDP-diacylglycerol-serine O-phosphatidyltransferase, encoded by AT1G15110; evidence: PMID 23931744
14. a 3-O-sn-phosphatidyl-L-serine + H+ => an L-1-phosphatidylethanolamine + CO2 (EC 4.1.1.65)
   enzyme: phosphatidylserine decarboxylase, encoded by AT4G25970.1, AT5G57190.1, AT4G16700
15. choline + ATP => H+ + phosphocholine + ADP (EC 2.7.1.32)
   enzyme: choline kinase, encoded by AT4G09760, AT1G71697, AT1G74320
16. H+ + phosphocholine + CTP => CDP-choline + pyrophosphate (EC 2.7.7.15)
   enzyme: choline-phosphate cytidylyltransferase, encoded by AT4G15130, AT2G32260; evidence: PMID 19667100. Note: In cold-hardy plants, low temperature induces the expansion of cellular membranes which requires phospholipid biosynthesis including phosphatidylcholine (PC). CTP:phosphorylcholine cytidylyltransferase (CCT) is a key enzyme in PC biosynthesis. It was shown in Arabidopsis that CCT activity increased at low temperatures. The Arabidopsis genome has two CCT genes, CCT1 (At2G32260) and CCT2 (At4G15130). Either of the CCT genes was sufficient for the increased PC biosynthesis at low temperature, however by isogene-specific mechanisms: CCT2 gene expression was enhanced; whereas the membrane bound CCT1 protein activity was post-translationally regulated.
17. a 1,2-diacyl-sn-glycerol + CDP-choline <=> a phosphatidylcholine + CMP + H+ (EC 2.7.8.2)
   enzyme: CDP-choline:1,2-diacylglycerol cholinephosphotransferase, encoded by ATAAPT2 (AT3G25585); inhibited by Ca2+, CMP (allosteric)
   enzyme: CDP-choline:1,2-diacylglycerol cholinephosphotransferase, encoded by AT1G13560; inhibited by CMP (allosteric), Ca2+
18. S-adenosyl-L-methionine + O-phosphoethanolamine => H+ + S-adenosyl-L-homocysteine + N-methylethanolamine phosphate (EC 2.1.1.103)
   enzyme: phosphoethanolamine N-methyltransferase, encoded by AT5G14430, AT1G48600, AT3G18000, AT1G04430, AT5G06050, AT1G73600, AT5G04060
19. S-adenosyl-L-methionine + N-methylethanolamine phosphate => H+ + N-dimethylethanolamine phosphate + S-adenosyl-L-homocysteine (EC 2.1.1.103)
   enzyme: phosphoethanolamine N-methyltransferase, encoded by AT3G18000
20. S-adenosyl-L-methionine + N-dimethylethanolamine phosphate => H+ + phosphocholine + S-adenosyl-L-homocysteine (EC 2.1.1.103)
   enzyme: phosphoethanolamine N-methyltransferase, encoded by AT3G18000
21. H+ + N-methylethanolamine phosphate + CTP => CDP-N-methylethanolamine + pyrophosphate (EC 2.7.7.57)
   no enzyme is linked to this step in the database
   follows step 18
22. CDP-N-methylethanolamine + a 1,2-diacyl-sn-glycerol => a phosphatidyl-N-methylethanolamine + CMP + H+ (EC 2.7.8)
   no enzyme is linked to this step in the database
23. S-adenosyl-L-methionine + a phosphatidyl-N-methylethanolamine => a phosphatidyl-N-dimethylethanolamine + H+ + S-adenosyl-L-homocysteine (EC 2.1.1.71)
   enzyme: phosphatidyl-N-methylethanolamine N-methyltransferase, encoded by PLMT (AT1G80860)
24. S-adenosyl-L-methionine + a phosphatidyl-N-dimethylethanolamine => a phosphatidylcholine + S-adenosyl-L-homocysteine + H+ (EC 2.1.1.71)
   enzyme: phosphatidyl-N-dimethylethanolamine N-methyltransferase, encoded by PLMT (AT1G80860)
25. H+ + N-dimethylethanolamine phosphate + CTP => CDP-N-dimethylethanolamine + pyrophosphate (EC 2.7.7)
   no enzyme is linked to this step in the database
   follows step 19
26. CDP-N-dimethylethanolamine + a 1,2-diacyl-sn-glycerol => a phosphatidyl-N-dimethylethanolamine + CMP + H+ (EC 2.7.8)
   no enzyme is linked to this step in the database
27. an L-1-phosphatidylethanolamine + L-serine <=> a 3-O-sn-phosphatidyl-L-serine + ethanolamine (EC 2.7.8.29)
   no enzyme is linked to this step in the database
28. a CDP-diacylglycerol + myo-inositol => a 1-phosphatidyl-1D-myo-inositol + CMP + H+ (EC 2.7.8.11)
   enzyme: CDP-diacylglycerol--inositol 3-phosphatidyltransferase, encoded by AT4G38570

Genes (59): GPDHp, GPAT9, GPAT8, GPAT6, GPAT7, ATS1, GPAT3, GPAT5, GPAT4, GPAT1, AT3G11325, LPAT4, AT3G47170, BDG1, AT4G24160, AT5G23110, AT1G80950, ATS2, LPAT5, LPAT3, LPAT2, ndhF, AT3G47630, CDS4, CDS5, CDS1, CDS2, AT4G26770, PGPS2, AT3G58830, AT5G56610, AT2G35680, EMB1075, emb1187, PECT1, AAPT2, AAPT1, PSS1, PSD3, PSD2, PSD1, AT4G09760, CK1, AT1G74320, CCT2, CCT1, AT5G14430, PMEAMT, XPL1, AT1G04430, AT5G06050, AT1G73600, AT5G04060, PLMT, PIS2, PIS1, AT4G11030, LACS3, LACS4

This is the pathway superpathway of phospholipid biosynthesis II (plants)

Identifier: PHOSLIPSYN2-PWY
Pathway class: Phospholipid Biosynthesis
Sub-pathways: phosphatidylglycerol biosynthesis II; phosphatidylglycerol biosynthesis I; phosphatidylethanolamine biosynthesis II; phosphatidylserine and phosphatidylethanolamine biosynthesis I; phosphatidylcholine biosynthesis I; phosphatidylcholine biosynthesis II; phosphatidylcholine biosynthesis III; phosphatidylcholine biosynthesis IV; CDP-diacylglycerol biosynthesis I; CDP-diacylglycerol biosynthesis II
